Reaction: alpha-D-mannopyranose (MNXM1364106) + beta-D-mannopyranosyl-(1->2)-D-mannopyranose (MNXM44062) = beta-D-Manp-(1->2)-beta-D-Manp-(1->2)-D-Manp (MNXM162818) + H2O (WATER)
Mass and charge balanced.
Compounds:
- alpha-D-mannopyranose (MNXM1364106; chebi:28729), C6H12O6, charge 0, SMILES OC[C@H]1O[C@H](O)[C@@H](O)[C@@H](O)[C@@H]1O
- beta-D-mannopyranosyl-(1->2)-D-mannopyranose (MNXM44062; chebi:62037), C12H22O11, charge 0, SMILES OC[C@H]1O[C@@H](O[C@@H]2C(O)O[C@H](CO)[C@@H](O)[C@@H]2O)[C@@H](O)[C@@H](O)[C@@H]1O
- beta-D-Manp-(1->2)-beta-D-Manp-(1->2)-D-Manp (MNXM162818; chebi:131448), C18H32O16, charge 0, SMILES OC[C@H]1O[C@@H](O[C@@H]2[C@H](O[C@@H]3C(O)O[C@H](CO)[C@@H](O)[C@@H]3O)O[C@H](CO)[C@@H](O)[C@@H]2O)[C@@H](O)[C@@H](O)[C@@H]1O
- H2O (WATER; mnx:WATER), H2O, charge 0, SMILES [H]O[H]

The same reaction in each source database:
- KEGG: beta-1,2-Mannotriose + H2O <=> beta-1,2-Mannobiose + alpha-D-Mannose
- MetaCyc: beta-D-mannopyranosyl-(1->2)-beta-D-mannopyranosyl-(1->2)-D-mannopyranose + H2O = beta-1,2-D-mannobiose + alpha-D-mannopyranose
- Rhea: beta-D-Manp-(1->2)-beta-D-Manp-(1->2)-D-Manp + H2O = beta-D-mannopyranosyl-(1->2)-D-mannopyranose + alpha-D-mannopyranose
- ModelSEED: H2O + beta-1,2-D-mannotriose = alpha-D-Mannose + CPD-18909

Names: beta-1,2-mannotriose mannohydrolase; beta-1,2-mannosidase
EC numbers: 3.2.1.197 (beta-1,2-mannosidase)
Source identifiers: KEGG R11544, MetaCyc RXN-17506, Rhea 49448, ModelSEED rxn43596
MetaNetX MNXR114837
